Pathway figure: Position of miRNA targeted genes (red box) in endometrial carcinogenesis pathway (KEGG)
Paper: Role of MicroRNAs in carcinogenesis that potential for biomarker of endometrial cancer. Widodo, et al. Ann Med Surg (Lond). 2016 May;7:9-13. PMC4786758, F3
Text mining of the figure suggests these Homo sapiens genes: PTEN, PIK3CA, AKT3, BAD, ILK, EGFR, KRAS, SOS1, ELK1, AXIN2, APC, GSK3B, TP53, ERBB2

Caption: The position of miRNA targeted genes (red box) in endometrial carcinogenesis pathway (KEGG). The genes controlled in the early development of endometrial cancer by regulating Cell Survival, Cell Growth and Proliferation, Process of Growth Arrest, DNA repair, and apoptosis.
